Organism: Saimiriine herpesvirus 2 (strain 11) (SaHV-2) (Herpesvirus saimiri)

Sub-pathway: 5,6,7,8-tetrahydrofolate from 7,8-dihydrofolate
Step 1 of 1: Viral dihydrofolate reductase, gene DHFR, UniProt P09503, EC 1.5.1.3
  (6S)-5,6,7,8-tetrahydrofolate + NADP(+) = 7,8-dihydrofolate + NADPH + H(+) [RHEA:15009]

Pathway: tetrahydrofolate biosynthesis (cofactor biosynthesis) in Saimiriine herpesvirus 2 (strain 11) (SaHV-2) (Herpesvirus saimiri).
